SNORD121B (Homo sapiens): relations recorded in Comparative Toxicogenomics Database

SNORD121B is affected by leflunomide [PMID 28988120].